Organism: Homo sapiens
Source: Vesiclepedia, tissue

Members (3479):
- 2, A1BG, A2M, AACS, AAMDC, AARS1, ABCA1, ABCB1, ABCB4, ABCB8, ABCC12, ABCC3, ABCC4, ABCC5, ABCD2, ABCD3, ABCE1, ABCF2, ABCF3, ABCG1, ABHD11, ABHD12, ABHD14B, ABHD17B, ABHD17C, ABI2, ABI3, ABI3BP, ABLIM3, ABR, ABRACL, ACAA1, ACAA2, ACADM, ACADSB, ACAT2, ACBD3, ACBD6, ACBD7, ACD, ACE, ACE2, ACKR3, ACLY, ACOT7, ACP2, ACP3, ACSL3, ACSL4, ACSL5
- ACTA1, ACTA2, ACTB, ACTBL2, ACTC1, ACTG1, ACTG2, ACTL6A, ACTL8, ACTN1, ACTN4, ACTR1A, ACTR1B, ACTR2, ACTR3, ACTR3B, ACTR3C, ACVR1, ADA, ADAM10, ADAM15, ADAM17, ADAM30, ADAM9, ADAMTS1, ADAMTS13, ADAMTS2, ADAMTS7, ADAMTSL4, ADCY4, ADCY6, ADD3, ADGRE2, ADGRE5, ADGRG2, ADGRG6, ADH5, ADH6, ADI1, ADK, ADRA1D, ADRM1, ADSL, ADSS2, AFDN, AFP, AGFG1, AGK, AGO2, AGR3
- AGRN, AGTRAP, AHCY, AHCYL1, AHNAK, AHNAK2, AHR, AHSA1, AHSG, AIDA, AIF1, AIF1L, AIFM2, AIMP1, AIMP2, AIP, AIRIM, AK1, AK2, AK4, AKAP12, AKAP13, AKIRIN2, AKR1A1, AKR1B10, AKR1C1, AKR1C2, AKR1C3, AKT2, ALAD, ALB, ALCAM, ALDH18A1, ALDH1A1, ALDH1A2, ALDH1A3, ALDH1L1, ALDH3A2, ALDH3B1, ALDH7A1, ALDH9A1, ALDOA, ALDOC, ALG1, ALKBH5, ALOX12, ALPK3, ALPP, AMACR, AMDHD2
- AMIGO2, AMOT, AMY2A, AMY2B, ANAPC16, ANGEL2, ANGPT1, ANGPTL2, ANGPTL3, ANKH, ANKRD12, ANKRD13A, ANKRD22, ANKRD27, ANKRD36, ANKRD44, ANKRD61, ANKUB1, ANLN, ANP32A, ANP32B, ANP32E, ANPEP, ANTXR1, ANTXR2, ANXA1, ANXA10, ANXA11, ANXA2, ANXA3, ANXA4, ANXA5, ANXA6, ANXA7, AP1B1, AP1S2, AP2A1, AP2A2, AP2B1, AP2M1, AP3M1, APC, APEH, APEX1, API5, APIP, APLP2, APMAP, APOA1, APOB
- APOBEC3B, APOC2, APOC3, APOE, APOH, APOM, APOOL, APP, APRT, ARCN1, ARF1, ARF3, ARF4, ARF5, ARF6, ARFGAP1, ARFGEF1, ARFIP1, ARFRP1, ARHGAP15, ARHGAP35, ARHGAP45, ARHGAP5, ARHGDIA, ARHGEF1, ARHGEF10L, ARHGEF12, ARHGEF2, ARHGEF40, ARHGEF6, ARHGEF7, ARID1A, ARL1, ARL3, ARL4C, ARL6IP1, ARL8B, ARMC8, ARPC1A, ARPC2, ARPC3, ARPC4, ARPC5, ARR3, ARRDC1, ARSI, ARVCF, ASAH1, ASF1A, ASIC4
- ASNS, ASPH, ATAD3B, ATG4B, ATG9A, ATIC, ATP10A, ATP11A, ATP12A, ATP13A1, ATP1A1, ATP1A2, ATP1A3, ATP1B1, ATP1B3, ATP2A2, ATP2B1, ATP2B4, ATP2C1, ATP5F1A, ATP5F1B, ATP5F1D, ATP5ME, ATP5PB, ATP5PD, ATP5PF, ATP5PO, ATP6AP1, ATP6AP2, ATP6V0A1, ATP6V0C, ATP6V0D2, ATP6V1A, ATP6V1B2, ATP6V1D, ATP6V1E1, ATP6V1G1, ATP6V1H, ATP7A, ATP8B1, ATP8B4, ATP9B, ATRN, ATXN10, AUP1, AURKAIP1, AVL9, B2M, B4GALT1, B4GALT3
- B4GALT4, BAAT, BAG2, BAG6, BAIAP2, BANF1, BASP1, BAX, BAZ1A, BAZ1B, BCAM, BCAS2, BCAT1, BCCIP, BCHE, BCL2L13, BCLAF1, BCR, BDH1, BDH2, BET1, BGN, BHLHA15, BHMT, BHMT2, BIN1, BIRC5, BLMH, BLOC1S2, BLOC1S6, BLTP1, BLVRA, BLVRB, BMP7, BMX, BNIP2, BOP1, BPGM, BPI, BPIFB1, BPNT1, BPNT2, BPTF, BRD10, BROX, BRWD3, BSG, BST1, BTN2A1, BTN3A2
- BUB3, BZW1, BZW2, C10orf67, C11orf54, C11orf68, C19orf12, C1QBP, C1R, C1S, C1orf50, C3, C4A, C4B, C5, C6, C7, C8B, C9, CA12, CA13, CA9, CAB39, CAB39L, CACNA2D1, CACNA2D2, CACYBP, CAD, CADM1, CADM4, CALB2, CALCA, CALCOCO2, CALHM5, CALM1, CALM2, CALM3, CALML3, CALML5, CALR, CALU, CAMKK2, CAND1, CANX, CAP1, CAP2, CAPG, CAPN5, CAPN7, CAPNS1
- CAPRIN1, CAPS, CAPZA1, CAPZA2, CAPZB, CARD16, CARD9, CARHSP1, CARM1, CARMIL1, CARS1, CARS2, CASK, CASP14, CASP6, CAST, CATSPERD, CAV1, CAVIN1, CBFB, CBR1, CBR3, CBS, CC2D1A, CCAR2, CCBE1, CCDC127, CCDC134, CCDC25, CCDC30, CCDC47, CCDC50, CCDC88A, CCL5, CCN1, CCN3, CCN5, CCNB1, CCND2, CCNDBP1, CCNY, CCR1, CCRL2, CCT2, CCT3, CCT4, CCT5, CCT6A, CCT6B, CCT7
- CCT8, CD109, CD14, CD151, CD1C, CD274, CD276, CD2AP, CD320, CD36, CD3D, CD4, CD44, CD46, CD47, CD55, CD58, CD59, CD63, CD70, CD81, CD82, CD83, CD8A, CD9, CD99, CD99L2, CDC23, CDC27, CDC37, CDC42, CDC42SE1, CDC42SE2, CDC73, CDCA3, CDCP1, CDH1, CDH3, CDH6, CDK1, CDK10, CDK16, CDK2, CDK5, CDK5RAP3, CDK6, CDKN2A, CDKN2AIPNL, CDO1, CDSN
- CEACAM5, CEACAM6, CELF1, CELSR1, CEMIP2, CENPE, CEP350, CEP55, CEP97, CES2, CES5A, CETN2, CFAP20, CFAP45, CFH, CFI, CFL1, CFL2, CGN, CGNL1, CHAC2, CHAMP1, CHCHD3, CHCHD6, CHD4, CHD6, CHD9, CHID1, CHLSN, CHMP1A, CHMP1B, CHMP2A, CHMP2B, CHMP3, CHMP4A, CHMP4B, CHMP4C, CHMP5, CHMP6, CHORDC1, CHP1, CHRFAM7A, CHSY3, CHURC1, CIB1, CILP, CIRBP, CISD2, CIT, CKAP5
- CKB, CKMT1A, CLCN3, CLDN1, CLDN10, CLDN12, CLDN2, CLDN3, CLDN4, CLDN7, CLDND1, CLEC11A, CLEC12A, CLEC3B, CLIC1, CLIC3, CLIC4, CLIC6, CLN6, CLPP, CLPTM1, CLPTM1L, CLRN3, CLSTN1, CLSTN2, CLTA, CLTC, CLTCL1, CLU, CLUH, CMBL, CMPK1, CMTR1, CNBP, CNDP2, CNGB1, CNKSR2, CNOT1, CNOT10, CNOT3, CNOT7, CNOT9, CNP, CNPY2, CNPY3, CNTN1, CNTNAP4, CNTROB, COASY, COCH
- COG8, COL10A1, COL12A1, COL15A1, COL17A1, COL18A1, COL1A1, COL1A2, COL21A1, COL24A1, COL26A1, COL2A1, COL4A2, COL5A1, COL6A1, COL6A2, COL6A3, COLEC10, COMMD10, COMMD9, COMP, COMT, COMTD1, COPA, COPB1, COPE, COPG1, COPG2, COPS2, COPS3, COPS4, COPS5, COPS6, COPS7A, COPS7B, COQ4, CORO1A, CORO1B, COTL1, COX17, COX5A, COX7C, CPA1, CPA4, CPB1, CPD, CPE, CPM, CPNE1, CPNE3
- CPNE6, CPNE8, CPOX, CPPED1, CPSF2, CPSF3, CPSF6, CPSF7, CPT1A, CPVL, CPZ, CRABP1, CRABP2, CRAMP1, CREG1, CRK, CRKL, CRMP1, CROCC, CRTAP, CS, CSDE1, CSE1L, CSK, CSNK1A1, CSNK2A1, CSNK2A2, CSNK2B, CSPG4, CSRP1, CST3, CST6, CSTB, CSTF2, CT45A2, CT55, CTAG1B, CTBP2, CTDSP1, CTH, CTHRC1, CTNNA1, CTNNA2, CTNNB1, CTNNBIP1, CTNNBL1, CTNND1, CTR9, CTSA, CTSC
- CTSD, CTSF, CTSG, CTSK, CTSL, CTSS, CTSV, CTSZ, CTTN, CUL1, CUL4B, CUL5, CUTA, CXADR, CXCL16, CXCL5, CXCL6, CYB561D2, CYB5B, CYB5R3, CYCS, CYFIP1, CYFIP2, CYP17A1, CYRIB, CYTL1, DAB2, DAD1, DAG1, DARS1, DARS2, DAZAP1, DBNL, DCAF6, DCBLD2, DCC, DCK, DCTN2, DCTN5, DCUN1D1, DCXR, DDAH2, DDB1, DDR2, DDRGK1, DDT, DDX1, DDX17, DDX19A, DDX21
- DDX23, DDX24, DDX28, DDX39A, DDX39B, DDX3X, DDX3Y, DDX47, DDX49, DDX5, DDX6, DDX60, DEGS1, DENND4A, DEPDC7, DEPTOR, DES, DHFR, DHRS11, DHRS2, DHRS3, DHRS4, DHX15, DHX16, DHX30, DHX36, DHX38, DHX9, DIAPH1, DIAPH3, DICER1, DIMT1, DIP2A, DIP2B, DIRAS1, DIRAS2, DKC1, DKK1, DKK3, DLG1, DLL3, DLST, DMBT1, DNAAF5, DNAH5, DNAJA1, DNAJA2, DNAJA3, DNAJA4, DNAJB1
- DNAJB11, DNAJB4, DNAJC10, DNAJC11, DNAJC13, DNAJC5, DNAJC7, DNASE1L1, DNM1L, DNM3, DNPH1, DOCK11, DOCK5, DOCK8, DOP1B, DPEP1, DPM1, DPM3, DPP3, DPP4, DPP7, DPP9, DPY30, DPYSL2, DPYSL3, DPYSL4, DRG1, DSC3, DSG2, DSG3, DSP, DSTN, DTD1, DTYMK, DUOX1, DUSP3, DUT, DYNC1H1, DYNC1I1, DYNC1LI2, DYNLL2, DYNLRB1, DYNLT1, DYNLT3, EBI3, EBNA1BP2, ECE1, ECHDC1, ECHS1, ECPAS
- EDC3, EDF1, EDIL3, EDN2, EEF1A1, EEF1A2, EEF1B2, EEF1D, EEF1E1, EEF1G, EEF2, EFCAB5, EFEMP1, EFEMP2, EFHD1, EFNB1, EFTUD2, EGFR, EHBP1L1, EHD1, EHD3, EHD4, EI24, EIF1, EIF2AK3, EIF2B2, EIF2B4, EIF2B5, EIF2S1, EIF2S2, EIF2S3, EIF3A, EIF3B, EIF3CL, EIF3D, EIF3E, EIF3F, EIF3J, EIF3K, EIF3M, EIF4A1, EIF4A2, EIF4A3, EIF4G1, EIF4G2, EIF4H, EIF5A, EIF5B, EIPR1, ELAPOR1
- ELAVL1, ELMO2, ELMO3, ELOB, ELOVL1, ELP2, ELP3, EMC10, EMC2, EMC4, EMC6, EMC8, EMILIN2, EML2, ENDOD1, ENO1, ENO2, ENO3, ENOPH1, ENPP4, ENPP7, ENTPD1, ENTPD2, ENY2, EPB41, EPB41L2, EPB41L4B, EPB41L5, EPCAM, EPG5, EPHA2, EPHA4, EPHA6, EPHB1, EPHB3, EPHB4, EPHX1, EPPK1, EPRS1, EPS15L1, EPS8, ERAP1, ERAP2, ERBB2, ERBB4, ERBIN, ERGIC3, ERH, ERI1, ERLIN1
- ERMP1, ERP29, ERP44, ESAM, ESRP1, ESYT1, ESYT2, ETF1, ETFB, ETFDH, ETHE1, EVA1B, EVL, EXOC1, EXOC3, EXOC5, EXOC6, EXOC7, EXOC8, EXOSC3, EXOSC4, EXOSC5, EXOSC6, EXOSC7, EXOSC8, EXT1, EXT2, EZR, F10, F11R, F13A1, F2, F2R, F3, F5, F9, FABP5, FABP6, FABP7, FADD, FAF2, FAM13B, FAM162A, FAM171A1, FAM20C, FAM210A, FAM50A, FAM91A1, FAM98B, FAP
- FAR2, FARP1, FARP2, FARSB, FAS, FASN, FAT1, FAT3, FAT4, FBL, FBLN1, FBLN5, FBLN7, FBN1, FBN2, FBP1, FBXL12, FBXL4, FBXO2, FBXO7, FCAR, FCER1G, FCGBP, FCRLB, FDFT1, FEN1, FERMT2, FERMT3, FGA, FGB, FGF19, FGF2, FGFBP1, FGFR4, FGFRL1, FGG, FH, FHDC1, FHL1, FHL2, FIBP, FICD, FJX1, FKBP11, FKBP1A, FKBP2, FKBP4, FKBP9, FLNA, FLNB
- FLNC, FLOT1, FLOT2, FLRT3, FLT4, FLVCR1, FMNL1, FMNL3, FMOD, FN1, FN3K, FNBP1L, FOLH1, FOXN4, FREM2, FRG1, FRMD6, FRMD8, FRYL, FSCN1, FST, FTH1, FTL, FTSJ3, FUBP1, FUBP3, FUCA1, FUS, FXYD3, FXYD6, FXYD7, FYB1, FYN, G3BP2, G6PD, GAA, GABARAPL2, GABRQ, GAK, GAL, GAL3ST1, GALK1, GALK2, GALNT1, GALNT13, GALNT14, GALNT2, GANAB, GAP43, GAPDH
- GAPDHS, GAPVD1, GARS1, GART, GAS7, GBF1, GBP2, GC, GCHFR, GCLM, GCN1, GCNT3, GCSH, GDE1, GDF10, GDF15, GDI1, GDI2, GDPD5, GEMIN2, GEMIN5, GET3, GET4, GFAP, GFPT1, GGACT, GGCT, GGCX, GGH, GGT1, GIGYF2, GIMAP5, GINS1, GINS4, GIPC1, GIT1, GJA10, GJA5, GJC1, GLA, GLB1, GLG1, GLIPR2, GLO1, GLOD4, GLRX3, GLRX5, GLT8D1, GLUD1, GLUD2
- GLYR1, GM2A, GMNN, GMPPA, GMPPB, GMPS, GNA11, GNA12, GNA13, GNA14, GNA15, GNAI1, GNAI2, GNAI3, GNAL, GNAO1, GNAQ, GNAS, GNAT2, GNAT3, GNB1, GNB2, GNG11, GNG12, GNG5, GNG7, GNL1, GNPDA2, GNPNAT1, GNPTG, GOLGA4, GOLGA7, GOLGB1, GOLIM4, GOLM1, GOLM2, GOLT1B, GOSR1, GOT1, GOT2, GP1BB, GP9, GPC1, GPC4, GPC6, GPD1L, GPI, GPM6B, GPN2, GPNMB
- GPR107, GPR119, GPR143, GPR183, GPR39, GPRC5A, GPRC5B, GPRC5C, GPRIN1, GPS1, GPT2, GPX1, GPX3, GRB2, GRB7, GREB1L, GRHL2, GRHPR, GRIK3, GRN, GRSF1, GSE1, GSK3B, GSKIP, GSN, GSPT1, GSR, GSTA5, GSTK1, GSTM1, GSTM2, GSTM3, GSTO1, GSTP1, GTF2B, GTF2F1, GTPBP4, GTSE1, GULP1, GUSB, GYPC, GYS1, GZMB, H1-0, H1-2, H1-3, H1-4, H1-5, H1-9P, H2AC1
- H2AC12, H2AC14, H2AC15, H2AC18, H2AC20, H2AC21, H2AC25, H2AC4, H2AC6, H2AC7, H2AJ, H2AX, H2AZ1, H2AZ2, H2BC1, H2BC11, H2BC12, H2BC13, H2BC14, H2BC15, H2BC17, H2BC18, H2BC21, H2BC26, H2BC3, H2BC5, H2BC7, H2BC9, H3-3A, H3-4, H3-5, H3C11, H3C15, H4C4, HABP2, HADHA, HARS1, HAS3, HAT1, HAUS1, HAUS8, HBA2, HBB, HBD, HBE1, HBG1, HBG2, HBS1L, HDAC1, HDAC6
- HDGFL1, HDLBP, HEBP1, HEBP2, HECTD1, HEG1, HEXA, HEXB, HEXIM1, HGFAC, HGS, HIBADH, HIC2, HIGD1A, HINT1, HINT3, HIP1R, HK1, HLA-A, HLA-B, HLA-C, HLA-DPB1, HLA-DRB1, HLA-DRB3, HLA-F, HLA-G, HMBS, HMCES, HMCN1, HMCN2, HMGA1, HMGB1, HMGB1P1, HMGB2, HMGB3, HNRNPA0, HNRNPA1, HNRNPA1L2, HNRNPA2B1, HNRNPA3, HNRNPAB, HNRNPC, HNRNPCL1, HNRNPD, HNRNPDL, HNRNPF, HNRNPH1, HNRNPH2, HNRNPH3, HNRNPK
- HNRNPL, HNRNPM, HNRNPR, HNRNPU, HNRNPUL1, HOGA1, HOMER3, HP1BP3, HPCAL1, HPGD, HPR, HPRT1, HPX, HRAS, HS3ST1, HSD17B10, HSD17B11, HSD17B12, HSD17B8, HSD3B7, HSF2BP, HSP90AA1, HSP90AA2P, HSP90AA4P, HSP90AA5P, HSP90AB1, HSP90AB2P, HSP90AB3P, HSP90B1, HSPA12A, HSPA13, HSPA14, HSPA1A, HSPA1B, HSPA1L, HSPA2, HSPA4, HSPA5, HSPA6, HSPA8, HSPA9, HSPB1, HSPBP1, HSPD1, HSPE1, HSPG2, HSPH1, HTRA1, HTRA2, HTT
- HUS1, HUWE1, HVCN1, HYCC1, HYOU1, IARS1, ICAM1, ICAM2, ICAM5, IDE, IDH1, IDH2, IDI1, IER3IP1, IFI16, IFI30, IFI44L, IFIT3, IFITM3, IFT20, IFT22, IFT25, IFT57, IGF1R, IGF2, IGF2R, IGFALS, IGFBP2, IGFBP3, IGFBP4, IGFBP6, IGHMBP2, IGHV1-69, IGSF10, IGSF3, IGSF8, IKZF3, IL10RB, IL13RA2, IL17RA, IL1RAP, IL1RAPL1, IL26, IL27RA, IL6, ILF2, ILF3, ILK, IMMT, IMP3
- IMP4, IMPDH1, IMPDH2, INCENP, INHBA, INPP1, INPP5A, INPP5D, INSR, INTS2, INTS4, INTS5, IPO13, IPO5, IPO7, IPO8, IPO9, IQGAP1, IQGAP2, IRAK1, IREB2, IRF2BP2, ISG15, ISOC1, IST1, ITCH, ITFG1, ITGA2, ITGA2B, ITGA3, ITGA4, ITGA5, ITGA6, ITGA7, ITGA9, ITGAM, ITGAV, ITGB1, ITGB1BP1, ITGB2, ITGB3, ITGB3BP, ITGB4, ITGB5, ITGB7, ITIH1, ITIH2, ITIH3, ITIH4, ITIH5
- ITLN1, ITM2A, ITM2C, ITPA, ITPR3, ITSN1, JAG1, JAGN1, JAK2, JAK3, JPT1, JPT2, JUP, KANK1, KATNAL1, KBTBD4, KCNAB3, KCNN4, KCNQ1, KCTD14, KDM1A, KDSR, KEAP1, KHDRBS1, KIAA0319, KIAA0319L, KIF11, KIF13A, KIF14, KIF15, KIF20A, KIF23, KIF2A, KIF4B, KIF5B, KIF5C, KIFBP, KIFC3, KIN, KIRREL1, KIZ, KLC2, KLF5, KLHDC8A, KLHL17, KLHL28, KLK10, KLK5, KLK6, KLKB1
- KLRG2, KMT2C, KNG1, KPNA3, KPNA4, KPNA6, KPNB1, KRAS, KRR1, KRT1, KRT10, KRT14, KRT15, KRT16, KRT17, KRT18, KRT19, KRT2, KRT3, KRT31, KRT36, KRT5, KRT6A, KRT6B, KRT6C, KRT7, KRT75, KRT78, KRT79, KRT8, KRT81, KRT9, KRTAP10-9, KRTAP26-1, KRTCAP3, KTN1, KYNU, L3HYPDH, LACTB2, LAD1, LAGE3, LAIR1, LAMA1, LAMA2, LAMA3, LAMA5, LAMB1, LAMB2, LAMB3, LAMC1
- LAMC2, LAMP1, LAMP2, LAMTOR1, LAMTOR2, LAMTOR4, LAP3, LAPTM4A, LARGE1, LARS1, LASP1, LAT, LAT2, LAYN, LCA5L, LCK, LCMT1, LCN1P1, LCN2, LCP1, LDHA, LDHAL6B, LDHB, LDLR, LDLRAP1, LDOC1, LEFTY1, LEMD2, LEPROTL1, LETM1, LGALS1, LGALS3, LGALS3BP, LGALS4, LGALS7B, LGALS8, LGALS9, LGALSL, LGI3, LGMN, LGR4, LHPP, LIMD2, LIMS4, LIN7A, LIN7C, LMBRD2, LMNA, LMNB1, LMNB2
- LMO7, LNPEP, LOXL2, LPAR2, LPCAT3, LPL, LRBA, LRCH1, LRCH4, LRP1, LRP10, LRP4, LRP5, LRP6, LRP8, LRPAP1, LRR1, LRRC15, LRRC17, LRRC19, LRRC47, LRRC8A, LRRC8E, LRRD1, LRRFIP2, LSAMP, LSM1, LSM14B, LSM2, LSM3, LSM4, LSM5, LSM6, LSM7, LSP1, LSR, LSS, LTA4H, LTBP1, LTBP3, LTF, LUC7L3, LUM, LURAP1L, LXN, LY75, LYAR, LYN, LYPD1, LYPD3
- LYPLA1, LYPLA2, LZTS1, LZTS3, M6PR, MACF1, MACROD1, MACROH2A1, MACROH2A2, MAGEA4, MAGEC1, MAGEC2, MAGED2, MAGI1, MAGOHB, MAL2, MAN1A1, MAN2A1, MAP1B, MAP2K1, MAP2K2, MAP4, MAP4K4, MAP7D1, MAPK1, MAPK10, MAPK13, MAPK1IP1L, MAPKAP1, MAPKAPK5, MAPKBP1, MAPRE1, MAPRE2, MAPRE3, MARCKS, MARCKSL1, MARK2, MARK3, MARK4, MARS1, MARVELD2, MASP1, MAT2A, MAT2B, MATN2, MATR3, MCAM, MCM2, MCM4, MCM5
- MCM6, MCM7, MDH1, MDH2, MDN1, ME1, MEAK7, MED21, MED22, MED30, MED4, MEGF10, MEGF9, MELTF, MEMO1, MEPCE, MESD, MEST, MET, METAP2, METTL13, MFAP2, MFAP4, MFF, MFGE8, MFSD12, MFSD6, MGAM, MGAT1, MGAT5, MGLL, MGP, MGRN1, MGST1, MIA3, MIB2, MICAL3, MICALL1, MICOS10, MICU2, MID1, MIEN1, MIF, MINPP1, MIOS, MITD1, MIX23, MKI67, MKRN1, MLEC
- MLLT11, MMAB, MME, MMP1, MMP13, MMP14, MMP19, MMP7, MMS19, MNDA, MOB1A, MOB3A, MOB4, MOCS3, MOGS, MORC3, MOV10, MPC2, MPG, MPHOSPH6, MPI, MPO, MPP1, MPST, MPZ, MPZL1, MPZL2, MRAS, MRC2, MRE11, MREG, MRI1, MRPL10, MRPL11, MRPL12, MRPL15, MRPL17, MRPL18, MRPL20, MRPL22, MRPL30, MRPL4, MRPL49, MRPL53, MRPL57, MRPL9, MRPS30, MRPS33, MRPS5, MRPS6
- MRPS7, MRPS9, MSI2, MSMP, MSN, MT-CYB, MTA1, MTA2, MTAP, MTDH, MTHFD1, MTHFR, MTHFS, MTM1, MTMR8, MTOR, MTPN, MTR, MTX1, MUC1, MUC5AC, MVB12A, MVB12B, MX1, MX2, MXRA5, MXRA7, MYADM, MYBPC2, MYCBP2, MYDGF, MYH10, MYH11, MYH14, MYH9, MYL10, MYL12A, MYL12B, MYL3, MYL6, MYL9, MYO15B, MYO1A, MYO1B, MYO1C, MYO1D, MYO1E, MYO1F, MYO1G, MYO5A
- MYO5B, MYO5C, MYO6, MYOCD, MYOF, MYOM1, MYORG, MZB1, NAA10, NAA15, NAA38, NAA50, NAALADL1, NACA, NADK2, NAGK, NAMPT, NAP1L1, NAP1L4, NAPA, NAPEPLD, NAPG, NARS1, NAT1, NAT10, NAXD, NCAM1, NCAM2, NCAPD3, NCAPG, NCBP2, NCCRP1, NCEH1, NCKAP1, NCKAP1L, NCL, NCOA4, NCOA5, NCSTN, NDE1, NDFIP1, NDFIP2, NDNF, NDRG1, NDUFA10, NDUFA8, NDUFAB1, NDUFAF2, NDUFAF3, NDUFB10
- NDUFB11, NDUFB5, NDUFB9, NDUFS4, NDUFS5, NDUFS8, NDUFV1, NECAP2, NECTIN1, NECTIN2, NECTIN3, NEDD4, NEDD4L, NEDD8, NEFL, NELL1, NEMF, NEO1, NEU1, NEXN, NF1, NFIL3, NGLY1, NHERF1, NHERF2, NHLRC2, NHLRC3, NIBAN2, NID1, NIF3L1, NINJ1, NIPSNAP1, NIT2, NKRF, NLRP2, NME1, NME2, NMT1, NMT2, NNT, NOG, NOL3, NOM1, NONO, NOP16, NOP2, NOP56, NOSTRIN, NOTCH2, NOTCH3
- NPC1, NPC2, NPDC1, NPEPPS, NPM1, NPNT, NPR1, NPR3, NPTN, NPW, NPY1R, NQO1, NR2C2AP, NRAC, NRAS, NRDC, NRN1, NRP1, NSFL1C, NT5C2, NT5DC1, NT5E, NTPCR, NTSR1, NUCB1, NUDC, NUDT1, NUDT15, NUDT16, NUDT16L1, NUDT21, NUDT4, NUDT5, NUDT9, NUMA1, NUP153, NUP160, NUP210, NUP214, NUP37, NUP62, NUP85, OARD1, OAS1, OCA2, OCC1, OCIAD1, OCLN, OGA, OGN
- OGT, OIT3, OLA1, OLFM1, OLFM2, OLFML2A, OLFML2B, OLFML3, OPA1, OPA3, OPLAH, OR5B3, ORAI1, ORMDL3, OSBPL9, OSCP1, OSGEP, OSMR, OSTC, OTOF, OTUB1, OTUD5, OXSR1, OXTR, P2RY2, P3H2, P4HA1, P4HB, PA2G4, PABPC1, PABPC4, PACSIN1, PACSIN2, PACSIN3, PADI2, PAF1, PAFAH1B1, PAFAH1B2, PAFAH1B3, PAFAH2, PAH, PAICS, PAIP1, PAK4, PALLD, PALS1, PALS2, PAN2, PAN3, PANK4
- PAPOLB, PAPPA, PARD3, PARK7, PARP1, PARP12, PARP4, PARVA, PARVB, PARVG, PATJ, PAWR, PBDC1, PBK, PBLD, PBXIP1, PCBD1, PCBP1, PCBP2, PCDH12, PCDHGC3, PCLO, PCM1, PCMT1, PCNA, PCNP, PCOLCE, PCSK9, PCTP, PCYT2, PDCD10, PDCD2L, PDCD4, PDCD5, PDCD6, PDCD6IP, PDCD7, PDCL3, PDE1A, PDE1C, PDE5A, PDGFRB, PDGFRL, PDHX, PDIA3, PDIA4, PDIA5, PDIA6, PDK3, PDLIM1
- PDLIM5, PDP1, PDRG1, PDXK, PDZD2, PDZK1, PDZK1IP1, PEBP1, PEF1, PELI2, PELO, PEPD, PES1, PFAS, PFDN2, PFDN4, PFDN5, PFKFB2, PFKM, PFKP, PFN1, PFN2, PGAM1, PGAM2, PGAM4, PGAM5, PGD, PGK1, PGK2, PGLS, PGLYRP3, PGM1, PGM2L1, PGP, PGPEP1, PGRMC2, PHB2, PHGDH, PHLDA1, PHLDA3, PHPT1, PI15, PI4K2A, PI4KA, PICALM, PIGK, PIGP, PIK3R1, PIK3R2, PIK3R4
- PIN1, PIPOX, PIPSL, PIR, PITHD1, PITPNB, PITRM1, PITX3, PKD2L2, PKM, PKN3, PKP3, PKP4, PLA1A, PLA2G2A, PLAT, PLAU, PLAUR, PLBD1, PLCB1, PLCB3, PLCB4, PLCD1, PLCD3, PLCL1, PLCXD3, PLD1, PLD3, PLEC, PLEK, PLEK2, PLEKHA4, PLEKHB2, PLEKHS1, PLG, PLGRKT, PLIN2, PLIN3, PLK1, PLOD1, PLOD2, PLP1, PLP2, PLPBP, PLPP1, PLPP3, PLRG1, PLS1, PLS3, PLSCR1
- PLSCR3, PLTP, PLXDC2, PLXNA1, PLXNA2, PLXNA4, PLXNB2, PLXNC1, PLXND1, PM20D2, PMM2, PMVK, PNMA2, PNO1, PNP, PNPO, PODXL2, POFUT1, POGLUT1, POGLUT3, POLD1, POLD2, POLE3, POLE4, POLR1C, POLR2A, POLR2B, POLR3A, POLR3B, POLR3C, POLR3H, POMP, POP1, POR, POSTN, POTEE, POTEKP, PPA1, PPA2, PPAN, PPARG, PPAT, PPCS, PPFIA1, PPFIBP2, PPIA, PPIAL4A, PPIB, PPIC, PPIE
- PPIF, PPIL2, PPIL4, PPL, PPM1F, PPM1G, PPOX, PPP1CA, PPP1CB, PPP1R12A, PPP1R12B, PPP1R14A, PPP1R14B, PPP1R16A, PPP1R16B, PPP1R18, PPP1R1B, PPP1R8, PPP2CA, PPP2CB, PPP2R1A, PPP2R5C, PPP3CA, PPP3CB, PPP4C, PPP4R1, PPP5C, PPP6C, PPP6R1, PPT1, PRC1, PRCP, PRDX1, PRDX2, PRDX4, PRDX5, PRDX6, PREB, PREX1, PREX2, PRIM1, PRKAA1, PRKACA, PRKACB, PRKAG1, PRKAR2B, PRKCA, PRKCD, PRKCG, PRKCI
- PRKCSH, PRKD1, PRKD3, PRKDC, PRKG1, PRKRA, PRMT1, PRMT3, PRNP, PROCR, PROM2, PROSER2, PRPF19, PRPF3, PRPF31, PRPF38A, PRPF40A, PRPF6, PRPF8, PRPS1, PRPS2, PRPSAP1, PRR12, PRR7, PRSS21, PRSS22, PRSS23, PRSS3, PRSS35, PRSS8, PRXL2B, PSAP, PSCA, PSEN1, PSIP1, PSMA1, PSMA2, PSMA3, PSMA4, PSMA5, PSMA6, PSMA7, PSMA8, PSMB1, PSMB10, PSMB2, PSMB3, PSMB4, PSMB5, PSMB6
- PSMB7, PSMB9, PSMC1, PSMC2, PSMC3, PSMC4, PSMC6, PSMD1, PSMD10, PSMD11, PSMD13, PSMD14, PSMD2, PSMD3, PSMD4, PSMD5, PSMD6, PSMD9, PSME1, PSME2, PSME3, PSME4, PSMF1, PSMG2, PSPH, PTBP1, PTBP2, PTGES, PTGES2, PTGES3, PTGFRN, PTGR1, PTHLH, PTK2, PTK7, PTMA, PTMS, PTN, PTPA, PTPN11, PTPN14, PTPN23, PTPRA, PTPRB, PTPRC, PTPRD, PTPRF, PTPRG, PTPRH, PTPRJ
- PTPRU, PTPRZ1, PTRHD1, PTTG1IP, PTX3, PUDP, PUF60, PURA, PURB, PUS1, PVALB, PVR, PXDN, PXN, PYCR1, PYCR3, PYGB, PYGL, PYM1, QARS1, QNG1, QPRT, QSOX1, RAB10, RAB11A, RAB11B, RAB11FIP1, RAB12, RAB13, RAB14, RAB17, RAB1A, RAB1B, RAB20, RAB21, RAB22A, RAB24, RAB27A, RAB27B, RAB2A, RAB32, RAB35, RAB3A, RAB3B, RAB3C, RAB3D, RAB4B, RAB5A, RAB5B, RAB5C
- RAB6A, RAB6B, RAB7A, RAB8A, RAB8B, RABIF, RABL3, RAC1, RAC3, RACGAP1, RACK1, RAD23B, RAD50, RADIL, RAE1, RAI14, RALA, RALB, RAN, RANBP1, RANGAP1, RANGRF, RAP1A, RAP1B, RAP1GDS1, RAP2A, RAP2B, RAPGEF1, RARRES1, RARRES2, RASA2, RASAL1, RB1, RBBP7, RBM15, RBM25, RBM26, RBM27, RBM3, RBM39, RBM4, RBM8A, RBMXL2, RBP4, RBX1, RCC1, RCC2, RCL1, RCN1, RCOR1
- RCOR3, RDH10, RDH11, RDX, REEP5, REG4, RELCH, RELL1, RELN, RELT, RENBP, REPIN1, RETN, RETSAT, RGS17, RGS19, RGS20, RGS4, RHEB, RHOA, RHOB, RHOBTB3, RHOC, RHOD, RHOF, RHOG, RHOV, RHOXF2, RHPN2, RIMOC1, RIOK1, RMDN1, RMND1, RNASEH2B, RNASEH2C, RNASET2, RND3, RNF11, RNF13, RNF20, RNF40, RNH1, RNMT, RNPS1, RO60, ROBO1, ROMO1, ROR1, ROR2, ROS1
- RP2, RPA1, RPAP1, RPE, RPF2, RPIA, RPL10, RPL10A, RPL11, RPL12, RPL13, RPL13A, RPL14, RPL15, RPL17, RPL18, RPL18A, RPL19, RPL21, RPL22, RPL22L1, RPL23, RPL23A, RPL24, RPL27, RPL27A, RPL28, RPL29, RPL3, RPL30, RPL31, RPL32, RPL34, RPL35, RPL35A, RPL36, RPL36AL, RPL37A, RPL38, RPL4, RPL5, RPL6, RPL7, RPL7A, RPL8, RPL9P8, RPLP0, RPLP0P6, RPLP1, RPLP2
- RPS10, RPS11, RPS12, RPS13, RPS14, RPS15, RPS15A, RPS16, RPS18, RPS19, RPS19BP1, RPS2, RPS20, RPS23, RPS24, RPS25, RPS26, RPS27A, RPS27L, RPS28, RPS3, RPS3A, RPS4X, RPS4Y1, RPS5, RPS6, RPS6KA1, RPS6KA3, RPS6KB1, RPS7, RPS8, RPS9, RPSA, RRAGA, RRAGB, RRAGC, RRAS, RRAS2, RRBP1, RRM2, RRM2B, RRN3, RRP1, RRP12, RRP1B, RRP9, RRS1, RSF1, RSL1D1, RSL24D1
- RSPH6A, RSPRY1, RSU1, RTCB, RTN1, RTN3, RTN4, RTRAF, RUFY3, RUNX1, RUVBL1, RUVBL2, RYR1, S100A10, S100A11, S100A13, S100A14, S100A16, S100A6, S100A7, S100A9, S1PR2, SAA1, SAA2, SACM1L, SAE1, SAMD5, SAMHD1, SAP18, SAR1A, SAR1B, SARNP, SBF1, SBNO1, SCAF1, SCAMP1, SCAMP2, SCAMP3, SCAMP4, SCARB1, SCARB2, SCCPDH, SCD, SCFD1, SCG2, SCGN, SCOC, SCPEP1, SCRIB, SCRN1
- SDC1, SDC2, SDC4, SDCBP, SDF2, SDF4, SDHAF2, SDK1, SDSL, SEC14L2, SEC23IP, SEC24B, SEC31A, SEC61B, SEL1L, SELENBP1, SELENOF, SELENOO, SELP, SELPLG, SEMA3A, SEMA3C, SEMA4C, SEMA4D, SEMA7A, SEMG1, SEPTIN10, SEPTIN11, SEPTIN2, SEPTIN7, SERBP1, SERINC1, SERINC3, SERINC5, SERPINA1, SERPINA7, SERPINB2, SERPINB6, SERPINB7, SERPINC1, SERPIND1, SERPINE1, SERPINF1, SERPINF2, SERPINH1, SESTD1, SET, SETX, SF1, SF3A2
- SF3A3, SF3B1, SF3B3, SF3B6, SFN, SFPQ, SFRP1, SFT2D1, SFT2D2, SFTPB, SFXN3, SGPL1, SGSH, SGTA, SH2D2A, SH3BGRL2, SH3GL1, SH3KBP1, SHB, SHBG, SHC1, SHC2, SHCBP1, SHISA3, SHMT1, SHMT2, SHOC2, SHROOM2, SI, SIGLEC1, SIGMAR1, SIL1, SIM2, SIRPA, SIRPB1, SIRT5, SIT1, SKIC2, SKIC8, SKIL, SLA2, SLC12A2, SLC12A7, SLC12A9, SLC15A5, SLC16A1, SLC16A10, SLC16A2, SLC16A3, SLC17A5
- SLC1A1, SLC1A4, SLC1A5, SLC20A1, SLC20A2, SLC22A13, SLC22A5, SLC22A8, SLC25A1, SLC25A22, SLC25A24, SLC25A40, SLC25A5, SLC26A2, SLC26A6, SLC29A1, SLC29A2, SLC2A1, SLC2A12, SLC33A1, SLC35B2, SLC35F2, SLC35F6, SLC38A2, SLC38A9, SLC39A1, SLC39A10, SLC39A11, SLC39A14, SLC39A3, SLC39A6, SLC3A2, SLC43A2, SLC44A1, SLC44A2, SLC44A4, SLC46A1, SLC49A4, SLC4A11, SLC4A2, SLC4A7, SLC52A3, SLC6A14, SLC6A6, SLC6A9, SLC7A1, SLC7A11, SLC7A4, SLC7A5, SLC7A6
- SLC9A1, SLC9A6, SLCO3A1, SLCO4A1, SLFN12, SLFN13, SLIRP, SLITRK4, SLITRK6, SLK, SLTM, SMARCA1, SMARCA2, SMARCA4, SMARCC2, SMARCD1, SMARCD2, SMARCD3, SMCHD1, SMG9, SMIM10, SMIM2, SMN1, SMPD4, SMPDL3B, SMS, SNAP23, SNAP29, SNCG, SND1, SNED1, SNF8, SNRNP40, SNRNP70, SNRPA1, SNRPB, SNRPD1, SNRPD2, SNRPD3, SNRPE, SNRPG, SNRPN, SNTB1, SNTB2, SNU13, SNX17, SNX18, SNX27, SNX3, SNX33
- SNX9, SOD1, SOD2, SOD3, SORD, SOSTDC1, SPA17, SPC24, SPC25, SPCS2, SPEF2, SPINT1, SPINT2, SPN, SPO11, SPOCK2, SPON1, SPON2, SPP1, SPP2, SPPL2A, SPR, SPRY2, SPRY4, SPTAN1, SPTBN1, SPTBN4, SPTLC2, SQSTM1, SRA1, SRC, SRGAP1, SRGN, SRI, SRM, SRP14, SRP19, SRP68, SRP9, SRPRB, SRPX, SRPX2, SRR, SRRM5, SRRT, SRSF1, SRSF11, SRSF3, SRSF4, SRSF5
- SRSF7, SRSF9, SSB, SSBP1, SSR1, SSR4, ST13, ST14, ST3GAL1, STAG2, STAM, STAMBPL1, STAT2, STAT3, STAT5B, STAU1, STC2, STEAP1, STEAP2, STEAP3, STING1, STIP1, STK16, STK26, STK3, STK38, STK38L, STMN1, STMN2, STOM, STRAP, STX12, STX16, STX1A, STX3, STX4, STX6, STX7, STXBP1, STXBP3, STXBP6, SUB1, SUCLA2, SUCLG1, SUCLG2, SUGT1, SULT1A4, SULT1E1, SULT2B1, SUMO2
- SUMO3, SUMO4, SUPT5H, SURF1, SUSD2, SUSD3, SV2A, SVIL, SVIP, SYF2, SYMPK, SYNCRIP, SYNE2, SYNGR1, SYNGR2, SYP, SYPL1, SYTL5, SZT2, TACSTD2, TAF15, TAF1C, TAGLN, TAGLN2, TAGLN3, TALDO1, TAMM41, TANC1, TAOK1, TAOK3, TAP2, TAPBP, TARDBP, TARS1, TAX1BP1, TBATA, TBC1D10A, TBC1D10B, TBC1D10C, TBC1D24, TBCB, TBCC, TBCD, TBCE, TBX6, TBXAS1, TCIRG1, TCP1, TENM1, TENM4
- TEP1, TF, TFG, TFPI, TFRC, TGFB1I1, TGFB2, TGFBI, TGFBR3, TGM2, THBS1, THBS2, THBS4, THEM6, THEMIS, THOC2, THOP1, THUMPD2, THUMPD3, THY1, TIAL1, TIMM13, TIMM23, TIMM50, TIMP1, TIMP2, TINAGL1, TIPRL, TJP1, TJP2, TKT, TLE3, TLE4, TLN1, TM4SF1, TM7SF3, TM9SF2, TMBIM1, TMC4, TMC7, TMCO1, TMED1, TMED10, TMED3, TMEM11, TMEM126A, TMEM147, TMEM163, TMEM168, TMEM192
- TMEM200A, TMEM214, TMEM222, TMEM230, TMEM237, TMEM238, TMEM245, TMEM258, TMEM38A, TMEM50B, TMEM51, TMEM63A, TMEM63B, TMEM70, TMEM9, TMEM9B, TMF1, TMOD2, TMOD3, TMPRSS4, TMPRSS7, TMSB10, TMT1A, TMX1, TMX2, TMX3, TNC, TNFAIP2, TNFAIP8, TNFRSF10A, TNFRSF10B, TNFRSF10D, TNFRSF1A, TNFRSF21, TNFSF10, TNIP1, TNPO2, TNPO3, TOGARAM2, TOLLIP, TOM1, TOM1L1, TOM1L2, TOMM20, TOMM7, TOP1, TOP2A, TOP2B, TOR1AIP2, TOR1B
- TP53I3, TPBG, TPD52, TPD52L1, TPD52L2, TPI1, TPM1, TPM2, TPM3, TPM4, TPMT, TPP1, TPPP, TPR, TPRA1, TPRG1L, TPRKB, TPRN, TPT1, TRA2A, TRABD, TRABD2A, TRAF2, TRAP1, TRIB1, TRIL, TRIM14, TRIM22, TRIM25, TRIM26, TRIM28, TRIM72, TRIP11, TRMT112, TROAP, TRPV4, TSC22D1, TSFM, TSG101, TSKU, TSN, TSPAN1, TSPAN11, TSPAN13, TSPAN14, TSPAN15, TSPAN3, TSPAN4, TSPAN5, TSPAN6
- TSPAN7, TSPAN8, TSPAN9, TSPY10, TSR1, TST, TSTD1, TTC38, TTC7A, TTC9, TTC9C, TTI1, TTLL12, TTLL4, TTN, TTPA, TTYH3, TUBA1A, TUBA1B, TUBA1C, TUBA3E, TUBA4A, TUBA4B, TUBAL3, TUBB, TUBB1, TUBB2A, TUBB2B, TUBB3, TUBB4A, TUBB4B, TUBB6, TUBG1, TUBGCP3, TWF1, TWF2, TXN, TXNDC12, TXNDC17, TXNL1, TXNRD1, TYMP, TYMS, TYRP1, U2AF1L4, U2AF2, UAP1, UBA1, UBA52, UBA6
- UBAC2, UBAP2, UBAP2L, UBASH3B, UBB, UBC, UBE2C, UBE2D1, UBE2D2, UBE2D3, UBE2E3, UBE2K, UBE2L3, UBE2M, UBE2N, UBE2S, UBE2T, UBE2V1, UBE2V2, UBE3A, UBE4B, UBL5, UBL7, UBP1, UBQLN1, UBR1, UBR4, UBTD1, UBTD2, UBTF, UBXN1, UCHL1, UCHL5, UCK2, UEVLD, UFC1, UFD1, UGCG, UGDH, UGP2, ULBP3, ULK3, UMPS, UNC93B1, UPF1, UPF2, UPK3BL1, UPP1, UQCRB, UQCRC2
- UQCRFS1P1, UQCRQ, URB1, UROC1, UROD, USH1C, USP10, USP14, USP24, USP34, USP39, USP5, USP53, USP7, USP9X, UTP18, UTRN, VAC14, VAMP2, VAMP3, VAMP7, VAMP8, VANGL1, VARS1, VASP, VBP1, VCAM1, VCAN, VCL, VCP, VDAC1, VDAC2, VGF, VIL1, VIM, VIT, VKORC1, VKORC1L1, VLDLR, VMA21, VMP1, VPS13C, VPS25, VPS26A, VPS28, VPS29, VPS35, VPS36, VPS37B, VPS37C
- VPS41, VPS4A, VPS4B, VPS50, VPS53, VPS9D1, VTA1, VTN, VWA1, VWA2, VWF, WARS1, WASF2, WASHC4, WDFY1, WDR1, WDR12, WDR45, WDR48, WDR62, WDR82, WFS1, WNK1, WNT1, WNT5B, WTAP, WWC2, WWP1, WWP2, XAGE1B, XDH, XPNPEP1, XPNPEP3, XPO1, XPO4, XPO5, XPO7, XPOT, XPR1, XRCC5, XRCC6, XRN2, XYLB, YARS1, YBX1, YES1, YIF1B, YIPF4, YIPF5, YIPF6
- YTHDC2, YTHDF1, YTHDF3, YWHAB, YWHAE, YWHAG, YWHAH, YWHAQ, YWHAZ, ZBTB8OS, ZC3HAV1, ZCCHC3, ZDHHC23, ZDHHC5, ZFAND4, ZFP36L1, ZFYVE26, ZNF185, ZNF19, ZNF207, ZNF214, ZNF326, ZNF687, ZNRD2, ZNRF2, ZPR1, ZRANB1, ZYX, ZZEF1

Category: Prostate cancer cells